Tirofiban (INN)
KEGG drug D08607
Also called: Agrastat (TN)

[Properties]
  Formula: C22H36N2O5S
  Exact mass: 440.2345
  Mol weight: 440.60

[Efficacy]
  Platelet aggregation inhibitor, Glycoprotein IIb/IIIa receptor antagonist

[Targets]
  ITGA2B/ITGB3

[Pathways of the targets]
  Platelet activation (hsa04611)
  Hematopoietic cell lineage (hsa04640)

[Class]
  Blood modifier agent
  DG01950  Antithrombotic agent
  DG01712  Antiplatelet agent
  DG01811  Fibrinogen receptor antagonist

[Classification]
  Anatomical Therapeutic Chemical (ATC) classification > B BLOOD AND BLOOD FORMING ORGANS > B01 ANTITHROMBOTIC AGENTS > B01A ANTITHROMBOTIC AGENTS > B01AC Platelet aggregation inhibitors excl. heparin > B01AC17 Tirofiban
  Drug groups > Blood modifier agent > DG01950  Antithrombotic agent > DG01712  Antiplatelet agent > DG00159  Tirofiban
  Drug groups > Blood modifier agent > DG01811  Fibrinogen receptor antagonist > DG00159  Tirofiban
  Target-based classification of drugs > Cell surface molecules and ligands > Cell adhesion molecules: other families > Integrins > ITGA2B/ITGB3

[Comment]
  Same as: C07965
  ATC code: B01AC17
  Chemical structure group: DG00159
  Product (DG00159): D01029<US>

[Cross-references]
  CAS: 144494-65-5
  PubChem: 96025291
  PDB-CCD: AGG[PDBj]
  LigandBox: D08607
